7-cyano-7-deazaguanine biosynthesis in Burkholderia cenocepacia (strain ATCC BAA-245 / DSM 16553 / LMG 16656 / NCTC 13227 / J2315 / CF5610) (Burkholderia cepacia (strain J2315))

Class: Purine metabolism

Member: 7-cyano-7-deazaguanine synthase, gene queC (BceJ2315_04710), UniProt B4E7W5, EC 6.3.4.20
  7-carboxy-7-carbaguanine + NH4(+) + 2 ATP => 7-cyano-7-carbaguanine + 2 AMP + 2 diphosphate + 2 H(+) [RHEA:27982]
  7-carboxy-7-carbaguanine + ATP + H(+) => 7-carboxyadenylyl-7-carbaguanine + diphosphate [RHEA:85175]
  7-carboxyadenylyl-7-carbaguanine + NH4(+) => 7-amido-7-carbaguanine + AMP + 2 H(+) [RHEA:85179]
  7-amido-7-carbaguanine + ATP => 7-iminomethyladenylyl-7-carbaguanine + diphosphate [RHEA:85183]
  7-iminomethyladenylyl-7-carbaguanine => 7-cyano-7-carbaguanine + AMP + H(+) [RHEA:85187]
  Cofactors: Zn(2+)
  Function: Catalyzes the ATP-dependent conversion of 7-carboxy-7-deazaguanine (CDG) to 7-cyano-7-deazaguanine (preQ(0)).
  Evidence for the pathway: by sequence model
